GPSM1
Organism: Homo sapiens
Identifier: Q86YR5
Protein name: G protein-signaling modulator 1

Regulation collected from pathway and interaction resources:
1. Binding partners, no direction known: CCDC158 [HPRD, SPIKE; PMID 16189514]; DAZAP2 [HPRD, SPIKE; PMID 16189514, 16713569]; GNAI3 [BioGRID, HINT, InnateDB; PMID 12719437, 21209316, 33961781]; TRIP13 [HPRD, SPIKE; PMID 16189514]; USHBP1 [HPRD, SPIKE; PMID 16189514, 16713569]; ZBED1 [HPRD, SPIKE; PMID 16189514, 16713569]

Intercellular roles and location: intracellular, plasma membrane